EC 2.4.2.9: uracil phosphoribosyltransferase (BRENDA) (part 2 of 4)
Reaction: UMP + diphosphate = Uracil + 5-phospho-alpha-D-ribose 1-diphosphate

Inhibitors (-):
- MtUPRT is unlikely to be a good target for drugs against Mycobacterium tuberculosis; Mycobacterium tuberculosis [Villela 2017]
- no inhibition by cytosine, orotic acid, 6-azauracil; Tetrahymena pyriformis [Plunkett 1978]
- no inhibition by diphosphate; Escherichia coli [Rasmussen 1986]
- no inhibition by thymine, cytosine, orotic acid, and hypoxanthine; Toxoplasma gondii [Carter 1997]
- not significantly activated or inhibited by ATP, UTP, and CTP; Mycobacterium tuberculosis [Villela 2013]
- the enzyme undergoes a transition from a weakly active or inactive T-state, favored by binding of UMP and CTP, to an active R-state, favored by binding of GTP and 5-phosphoribosyl 1-diphosphate; Saccharolobus solfataricus [Jensen 2005]
- 1,3-dimethyl-uracil; Giardia intestinalis [Dai 1995]
- 4-thiouracil (substrate inhibition at high concentrations); Leishmania donovani [Soysa 2013]
- 5-acetoxyuracil; Giardia intestinalis [Dai 1995]
- 5-Bromouracil; Giardia intestinalis [Dai 1995]
- 5-fluoro-deoxyuracil; Giardia intestinalis [Dai 1995]
- 5-fluorouracil; Toxoplasma gondii [Carter 1997]
- 5-fluorouracil (competitive); Escherichia coli [Yata 2012]
- 5-fluorouracil (substrate inhibition at high concentrations); Leishmania donovani [Soysa 2013]
- 5-n-propyl-2'-deoxyuridine; Giardia intestinalis [Dai 1995]
- 5-Nitrouracil; Giardia intestinalis [Dai 1995]
- 5-phosphoribose 1-diphosphate (inhibitory when higher concentrated as Mg2+); Escherichia coli [Jensen 1996]
- 6-benzyl-2-thiouracil; Giardia intestinalis [Dai 1995]
- 6-formyluracil; Giardia intestinalis [Dai 1995]
- CTP; Saccharolobus shibatae [Linde 1996]
- CTP (allosteric); Saccharolobus solfataricus [Arent 2005]
- CTP (inhibitory allosteric regulation by CTP. The regulatory triphosphate binds at a site in the center of the tetramer changing the quaternary arrangement. The effector contacts Pro94 at the beginning of a long beta-strand in the dimer interface, which extends into a flexible loop over the active site, two flexible loops. In the inhibited state, residues, Tyr123 and Lys125 contribute to the configuration of the active site for UMP rather than PRPP binding. The C-terminal Gly216 participates in a hydrogen-bond network in the dimer interface that stabilizes the inhibited, but not the activated, state); Saccharolobus solfataricus [Christoffersen 2009]
- CTP (powerful inhibitor in combination with UMP. CTP and UMP can be bound simultaneously); Saccharolobus solfataricus [Jensen 2005]
- dCMP (allosteric inhibition); Saccharomyces cerevisiae [Natalini 1979]
- dCTP (allosteric inhibition); Saccharomyces cerevisiae [Natalini 1979]
- diphosphate (noncompetitive against uracil, competitive against 5-phosphoribose 1-diphosphate); Giardia intestinalis [Dai 1995]
- diphosphate (product inhibition forward reaction); Bacillus subtilis [Grabner 2003]
- DTNB (4 mM, 87% inhibition after 30 min); Giardia intestinalis [Dai 1995]
- dUMP (allosteric inhibition); Saccharomyces cerevisiae [Natalini 1979]
- dUTP; Escherichia coli [Andersen 1992]
- EDTA; Leishmania donovani [Soysa 2013]
- GTP (slight inhibition); Crithidia luciliae, Toxoplasma gondii [Asai 1990, Carter 1997]
- K+ (slight inhibition at 0.1 M); Lactobacillus leichmannii [Lindsay 1972]
- Na+ (slight inhibition at 0.1 M); Lactobacillus leichmannii [Lindsay 1972]
- phosphate (80% inhibition at 0.05 M); Lactobacillus delbrueckii subsp. bulgaricus [Flaks 1963]
- tetrahydrouridine; Giardia intestinalis [Dai 1995]
- TTP (allosteric inhibition); Saccharomyces cerevisiae [Natalini 1979]
- UDP (allosteric inhibition); Saccharomyces cerevisiae [Natalini 1979]
- UMP; Saccharolobus shibatae [Linde 1996]
- UMP (allosteric inhibition); Saccharomyces cerevisiae [Natalini 1979]
- UMP (competitive against uracil, noncompetitive against); Giardia intestinalis [Dai 1995]
- UMP (powerful inhibitor in combination with CTP. CTP and UMP can be bound simultaneously); Saccharolobus solfataricus [Jensen 2005]
- UMP (product inhibition, forward reaction); Bacillus subtilis [Grabner 2003]
- UMP (substrate inhibition at 0.1 mM UMP); Mycobacterium tuberculosis [Villela 2013]
- Uracil (concentrations above 1mM negatively affect UPRT activity); Eremothecium gossypii [Silva 2019]
- Uracil (substrate inhibition at high concentrations); Leishmania donovani [Soysa 2013]
- UTP; Tetrahymena pyriformis, Saccharolobus shibatae [Plunkett 1978, Linde 1996]

Ki:
- product inhibition pattern; Bacillus subtilis [Grabner 2003]
- 0.015 mM for UMP (competitive versus uracil); Giardia intestinalis [Dai 1995]
- 0.017 mM for tetrahydrouridine; Giardia intestinalis [Dai 1995]
- 0.025 mM for 5-fluorouracil; Toxoplasma gondii [Carter 1997]
- 0.24 mM for diphosphate (competitive versus 5-phosphoribose 1-diphosphate); Giardia intestinalis [Dai 1995]

IC50:
- 0.013 mM for 5-fluorouracil (pH 7.3, 37°C); Escherichia coli [Yata 2012]

KM:
- Km-value for 5-phosphoribose 1-diphosphate of the mutant P131D is very low and difficult to determine; Escherichia coli [Lundegaard 1999]
- Km-values, recombinant mutant enzymes; Toxoplasma gondii [Schumacher 2002]
- allosteric transition, structural and kinetic studies, overview; Saccharolobus solfataricus [Christoffersen 2009]
- kinetics; Escherichia coli [Jensen 1996]
- 0.0004 mM for Uracil; Tetrahymena pyriformis [Plunkett 1978]
- 0.00063 mM for Uracil (recombinant wild-type); Escherichia coli [Lundegaard 1999]
- 0.001 mM for Uracil (pH 6.1, without GTP); Saccharolobus shibatae [Linde 1996]
- 0.002 mM for Uracil; [Bacillus] caldolyticus [Jensen 1997]
- 0.002 mM for Uracil (pH 8.0, without GTP); Saccharolobus shibatae [Linde 1996]
- 0.0035 mM for Uracil (recombinant enzyme); Toxoplasma gondii [Carter 1997]
- 0.004 mM for Uracil (pH 6.1, presence of 1 mM GTP); Saccharolobus shibatae [Linde 1996]
- 0.0042 mM for Uracil; Acholeplasma laidlawii [McIvor 1983]
- 0.005 mM for Uracil (pH 8.0, presence of 1 mM GTP); Saccharolobus shibatae [Linde 1996]
- 0.0064 mM for 5-fluorouracil (at pH 7.5 and 25°C); Leishmania donovani [Soysa 2013]
- 0.0069 mM for 5-phospho-alpha-D-ribose 1-diphosphate; Tetrahymena pyriformis [Plunkett 1978]
- 0.007 mM for Uracil; Escherichia coli [Rasmussen 1986]
- 0.0071 mM for 4-thiouracil (at pH 7.5 and 25°C); Leishmania donovani [Soysa 2013]
- 0.0077 mM for Uracil; Lactobacillus leichmannii [Lindsay 1972]
- 0.0124 mM for Uracil (at pH 7.5 and 25°C); Mycobacterium tuberculosis [Villela 2013]
- 0.016 mM for 5-phospho-alpha-D-ribose 1-diphosphate (pH 8.0, without GTP); Saccharolobus shibatae [Linde 1996]
- 0.0204 mM for Uracil (at pH 7.5 and 25°C); Leishmania donovani [Soysa 2013]
- 0.021 mM for Uracil; Saccharomyces cerevisiae [Natalini 1979]
- 0.024 mM for Uracil; Giardia intestinalis [Dai 1995]
- 0.026 mM for 5-phospho-alpha-D-ribose 1-diphosphate; Saccharomyces cerevisiae [Natalini 1979]
- 0.037 mM for 5-phospho-alpha-D-ribose 1-diphosphate (recombinant wild-type, with GTP); Toxoplasma gondii [Schumacher 2002]
- 0.044 mM for 5-phospho-alpha-D-ribose 1-diphosphate; Lactobacillus bifidus [Flaks 1963]
- 0.049 mM for 5-phospho-alpha-D-ribose 1-diphosphate (pH 8.0, presence of 1 mM GTP); Saccharolobus shibatae [Linde 1996]
- 0.05 mM for 5-phospho-alpha-D-ribose 1-diphosphate; [Bacillus] caldolyticus [Jensen 1997]
- 0.06 mM for Uracil (recombinant mutant P131D); Escherichia coli [Lundegaard 1999]
- 0.066 mM for 5-phospho-alpha-D-ribose 1-diphosphate; Acholeplasma laidlawii [McIvor 1983]
- 0.068 mM for 5-phospho-alpha-D-ribose 1-diphosphate; Bacillus subtilis [Grabner 2003]
- 0.0705 mM for Uracil; Candida albicans [Alloush 1994]
- 0.073 mM for 5-phospho-alpha-D-ribose 1-diphosphate (recombinant wild-type); Escherichia coli [Lundegaard 1999]
- 0.079 mM for 5-phospho-alpha-D-ribose 1-diphosphate (pH 6.1, without GTP); Saccharolobus shibatae [Linde 1996]
- 0.0993 mM for 5-phospho-alpha-D-ribose 1-diphosphate (with uracil as cosubstrate, at pH 7.5 and 25°C); Leishmania donovani [Soysa 2013]
- 0.115 mM for 5-phospho-alpha-D-ribose 1-diphosphate (pH 6.1, presence of 1 mM GTP); Saccharolobus shibatae [Linde 1996]
- 0.13 mM for UMP; Bacillus subtilis [Grabner 2003]
- 0.159 mM for Uracil; Bacillus subtilis [Grabner 2003]
- 0.186 mM for 5-phospho-alpha-D-ribose 1-diphosphate; Candida albicans [Alloush 1994]
- 0.2 mM for 5-phospho-alpha-D-ribose 1-diphosphate; Giardia intestinalis [Dai 1995]
- 0.216 mM for 5-phospho-alpha-D-ribose 1-diphosphate (recombinant wild-type, without GTP); Toxoplasma gondii [Schumacher 2002]
- 0.243 mM for 5-phospho-alpha-D-ribose 1-diphosphate (recombinant enzyme); Toxoplasma gondii [Carter 1997]
- 0.3 mM for 5-phospho-alpha-D-ribose 1-diphosphate; Escherichia coli [Rasmussen 1986]
- 0.67 mM for 2-Thiouracil; Lactobacillus leichmannii [Lindsay 1972]
- 1 mM for diphosphate; Bacillus subtilis [Grabner 2003]

kcat:
- recombinant wild-type and mutant enzymes; Toxoplasma gondii [Schumacher 2002]
- 0.0015 s-1 for UMP (reverse reaction); Bacillus subtilis [Grabner 2003]
- 0.36 s-1 for 5-phospho-alpha-D-ribose 1-diphosphate (unactivated enzyme); Saccharolobus solfataricus [Jensen 2005]
- 0.36 s-1 for Uracil (unactivated enzyme); Saccharolobus solfataricus [Jensen 2005]
- 0.65 s-1 for Uracil (at pH 7.5 and 25°C); Mycobacterium tuberculosis [Villela 2013]
- 5.1 s-1 for Uracil (forward reaction); Bacillus subtilis [Grabner 2003]
- 6.1 s-1 for 5-phospho-alpha-D-ribose 1-diphosphate (activated by 1 mM GTP); Saccharolobus solfataricus [Jensen 2005]
- 6.1 s-1 for Uracil (activated by 1 mM GTP); Saccharolobus solfataricus [Jensen 2005]

Specific activity:
- 1051 DELTAA252/min/mg; Toxoplasma gondii [Carter 1997]
- activity in different recombinant strain; Escherichia coli [Andersen 1992]
- 0.0057 µmol/min/mg (substrate 2-thiouracil); Lactobacillus leichmannii [Lindsay 1972]
- 0.0067 µmol/min/mg (substrate uracil); Lactobacillus leichmannii [Lindsay 1972]
- 0.025 µmol/min/mg (purified enzyme); Lactobacillus bifidus [Flaks 1963]
- 0.068 µmol/min/mg (partially purified enzyme); Candida albicans [Alloush 1994]
- 0.07 µmol/min/mg (37°C); Bacillus subtilis [Jensen 1997]
- 0.09 µmol/min/mg (60°C); [Bacillus] caldolyticus [Jensen 1997]
- 0.138 µmol/min/mg; Saccharolobus shibatae [Linde 1996]
- 0.192 µmol/min/mg (strain SO 1346); Escherichia coli [Rasmussen 1986]
- 0.22 µmol/min/mg (partially purified enzyme); Acholeplasma laidlawii [McIvor 1983]
- 0.76 µmol/min/mg (crude extract, at pH 7.5 and 25°C); Mycobacterium tuberculosis [Villela 2013]
- 1.56 µmol/min/mg (after 2.1fold purification, at pH 7.5 and 25°C); Mycobacterium tuberculosis [Villela 2013]
- 11.4 µmol/min/mg (pH 7.3, 37°C); Escherichia coli [Yata 2012]
- 19.2 µmol/min/mg (purified recombinant enzyme, 37°C); [Bacillus] caldolyticus [Jensen 1997]
- 3.1 µmol/min/mg (purified enzyme); Giardia intestinalis [Dai 1995]
- 6.602 µmol/min/mg (purified enzyme, strain SO 1346); Escherichia coli [Rasmussen 1986]
- 7.5 µmol/min/mg (purified recombinant enzyme); Escherichia coli [Jensen 1996]

Function:
- evolution (UPRT is an enzyme that is highly conserved across species and has been characterized in several organisms, from prokaryotes to human); Eremothecium gossypii [Silva 2019]
- malfunction (gene upp disruption does not affect Mycobacterium tuberculosis growth in Middlebrook 7H9 medium, and it is not required for Mycobacterium tuberculosis virulence in a mouse model of infection); Mycobacterium tuberculosis [Villela 2017]
- malfunction (the pyrimidine auxotroph Ashbya gossypii mutant Agura3 shows hypersensitivity to uracil. The mutant's growth can be restored by uridine. In silico analysis of the AgUPRT does not highlight any particular feature that can account for limitations in its enzymatic activity); Eremothecium gossypii [Silva 2019]
- metabolism (the enzyme is involved in the metabolism of uracil and related compounds in plants catalyzing the uracil salvage, which is of major importance for plant development, overview); Arabidopsis thaliana [Mainguet 2009]
- physiological function (UPRTs, on-essential, energy-saving enzymes, are involved in the salvage of pyrimidines by catalyzing the formation of uridine monophosphate from uracil and phosphoribosylpyrophosphate. Uracil salvage is of major importance for plant development, especially early development); Arabidopsis thaliana [Mainguet 2009]
- physiological function (uracil phosphoribosyltransferase (UPRT) catalyzes the reversible transfer of the 5-phosphoribosyl group from 5-phospho-alpha-D-ribosyl1-diphosphate (PRPP) to uracil N1 to form uridine-5'-monophosphate, UMP, in the presence of Mg2+. Nucleosides are essential metabolites in numerous biochemical processes in all living organisms); Thermus thermophilus [Del Arco 2020]
- physiological function (uracil phosphoribosyltransferase (UPRT) is the pyrimidine salvage pathway enzyme responsible for converting uracil to uridine monophosphate in the presence of phosphoribosyl pyrophosphate (PRPP). Uracil-mediated regulation mechanism of the UPRT activity); Eremothecium gossypii [Silva 2019]
- physiological function (uracil phosphoribosyltransferase from Mycobacterium tuberculosis (MtUPRT) converts uracil and 5-phosphoribosyl-alpha-1-diphosphate into diphosphate and uridine 5'-monophosphate, the precursor of all pyrimidine nucleotides. Although MtUPRT is a key enzyme of the pyrimidine salvage pathway, as it directly synthetizes UMP from uracil, its levels remain constant under hypoxic conditions. Accordingly, MtUPRT does not appear to play a significant role in the non-replicating latent stage of Mycobacterium tuberculosis in vitro. In addition, the upp gene is not required for the full virulence of Mycobacterium tuberculosis in mice in the model tested. In conclusion, MtUPRT is unlikely to be a good target for anti-tuberculosis drug development); Mycobacterium tuberculosis [Villela 2017]

Localisation:
- chloroplast; Arabidopsis thaliana [Mainguet 2009]
- cytoplasm; Homo sapiens [Li 2007]
- cytoplasm (forming granular precipitates); Arabidopsis thaliana [Islam 2007]
- nucleus; Homo sapiens [Li 2007]

Source tissue:
- quantitative analysis of the tissue expression pattern; Homo sapiens [Li 2007]
- ubiquitous expression of UK/UPRT; Arabidopsis thaliana [Islam 2007]
- brain; Homo sapiens [Li 2007]
- brain (low level of expression); Homo sapiens [Li 2007]
- flower; Arabidopsis thaliana [Islam 2007]
- flower (lower expression level); Arabidopsis thaliana [Islam 2007]
- heart; Homo sapiens [Li 2007]
- heart (low level of expression); Homo sapiens [Li 2007]
- leaf; Arabidopsis thaliana [Islam 2007]
- leaf (higher expression level); Arabidopsis thaliana [Islam 2007]
- leukocyte (high expression level); Homo sapiens [Li 2007]
- leukocyte (high level of expression); Homo sapiens [Li 2007]
- liver (high expression level); Homo sapiens [Li 2007]
- liver (high level of expression); Homo sapiens [Li 2007]
- lung; Homo sapiens [Li 2007]
- lung (low level of expression); Homo sapiens [Li 2007]
- prostate gland; Homo sapiens [Li 2007]
- prostate gland (low level of expression); Homo sapiens [Li 2007]
- root; Arabidopsis thaliana [Islam 2007]
- root (lower expression level); Arabidopsis thaliana [Islam 2007]
- skeletal muscle; Homo sapiens [Li 2007]
- skeletal muscle (low level of expression); Homo sapiens [Li 2007]
- spleen (high expression level); Homo sapiens [Li 2007]
- spleen (high level of expression); Homo sapiens [Li 2007]
- stem; Arabidopsis thaliana [Islam 2007]
- stem (higher expression level); Arabidopsis thaliana [Islam 2007]
- thymus (high expression level); Homo sapiens [Li 2007]
- thymus (high level of expression); Homo sapiens [Li 2007]
- trophozoite; Giardia intestinalis [Dai 1995]

Variants:
- construction of T-DNA insertion enzyme mutants, inability to salvage uracil caused a lightdependent dramatic pale-green to albino phenotype, dwarfism and the inability to produce viable progeny in loss-of-function mutants, plastid biogenesis and starch accumulation are affected in all tissues, with the exception of stomata, phenotypes, overview. A graduation in the tolerance to 5-fluorouracil is observed among the upp(+/) heterozygous plants. Functional complementation of the enzyme-deficient Escherichia coli mutant strain BM604, overview. No significant decrease in UPRT activity is measured in the mutants disrupted at uracil kinase-like proteins UKL loci; Arabidopsis thaliana [Mainguet 2009]
- covalent immobilization of uracil phosphoribosyltransferase (UPRT) from Thermus thermophilus HB8 onto glutaraldehyde-activated magnetic iron oxide porous microparticles (MTtUPRT). The support is activated by contacting the microspheres with 0.2 ml of 50 mM sodium phosphate buffer, pH 8.5, containing 5% w/v glutaraldehyde during 3 h at 25°C, and then washed thoroughly with distilled water to remove the excess activating agent. Finally, activated microspheres are washed and equilibrated in binding buffer (50 mM potassium phosphate buffer, pH 8.5), shortly prior to use. According to the catalyst load experiments, MTtUPRT3 is selected as optimal biocatalyst. MTtUPRT3 is active and stable in a broad range of temperature (70-100°C) and in the pH interval 6.0-8.0, displaying maximum activity at 100°C and pH 7.0 (activity 968 IU/g support, retaining activity 100%). In addition, MTtUPRT3 can be reused up to 10 times in the synthesis of uridine-5'-monophosphate (UMP), completely stable for 6 cycles. Biocatalyst recycling is studied by employing MTtUPRT3 in consecutive reactions. MTtUPRT3 is successfully applied in the sustainable synthesis of different 5-modified uridine-5'-monophosphates at short times; Thermus thermophilus [Del Arco 2020]
- engineering the yeast fluorocytosine deaminase (FCY1) gene by creating a fusion with the bacterial uracil phosphoribosyl transferase (UPP) gene results in a recombinant protein that converts the precursor 5-fluorocytosine (5-FC) into 5-fluorouracyl, a drug used in the treatment of a range of cancers, which triggers DNA and RNA damage. The FCY-UPP gene construct is expressed in specific cell types using enhancer trap lines and promoters, demonstrating that this marker acts in a cell-autonomous manner. It can inactivate slow developmental processes like lateral root formation by targeting pericycle cells. A role for the lateral root cap and the epidermis in controlling root growth, a faster response, is also revealed. The 5-FC precursor acts systemically, as demonstrated by its ability to inhibit stomatal movements when supplied to the roots in combination with a guard cell-specific promoter. The tissular inactivation is reversible, and can therefore be used to synchronize plant responses or to determine cell type-specific functions during different developmental stages; Escherichia coli [Leonhardt 2019]
- expression of fusion protein cytosine deaminase combined with uracil phosphoribosyl transferase leads to local and distant bystander effects against intraprostatic mouse androgen-refractory prostate, RM1, tumors in immunocompetent mice, CDUPRT-GDEPT expression significantly suppresses the aggressive growth of RM1 prostate tumors and lung pseudo-metastases via immune mechanisms involving necrosis and apoptosis, overview; Mus musculus [Khatri 2006]
- generation of an upp knockout strain by allelic replacement (using the pPR27xylE plasmid, which contains a thermosensitive origin of replication, the xylE reporter gene and the sacB counterselectable marker), evaluation of it in infected mice. Knockout and complemented strains are validated by a functional assay of uracil incorporation. Recombinant expression of Mycobacterium smegmatis gene upp in Mycobacterium tuberculosis wild-type strain H37Rv, resulting in strain CP, and in the upp knockout (KO) variant of H37Rv. Swiss male mice are infected intravenously with 5 × 105 colony forming units (CFU) of Mycobacterium tuberculosis H37Rv wild-type, knockout, or CP strains; Mycobacterium tuberculosis [Villela 2017]
- sensitivity of cells to 5-FU can be further increased by expression of UPRT, useful in an approach for the management of graft-versus-host disease occurring after allogeneic hematopoietic cell transplantation by genetical engineering of donor T lymphocytes to express a suicide gene, i.e. the Herpes simplex virus thymidine kinase HSV-tk gene, to facilitate negative selection, combination of UPRT expression with expression of cytosine deaminase, an alternative gene for negative selection, converting 5-fluorocytosine to the toxic metabolite 5-fluorouracil, a construct NG/CDiU expressing UPRT and NG/CD, using a bicistronic message, provides the greatest UPRT activity and killing, overview; Saccharomyces cerevisiae [O'Brien 2006]
- seven independent upp mutants are constructed and found to excrete low amounts of pyrimidines to the growth medium, pyrimidine-dependent transcription regulation of the biosynthetic pyrimidine pyrR1-B-C-Aa1-Ab1-D-F-E operon is impaired in the upp mutants, overview, model of pyrP pyrimidine-dependent regulation by transcription attenuation; Lactiplantibacillus plantarum [Arsene-Ploetze 2006]
- the pyrimidine auxotroph Ashbya gossypii mutant Agura3 shows hypersensitivity to uracil. Uridine is the only intermediate of the pyrimidine salvage pathway able to fully restore this mutant's growth. Overexpression of the AgUPRT encoding-gene in Ashbya gossypii mutant Agura3 leads to similar growth on rich medium containing 5 mM uracil or uridine; Eremothecium gossypii [Silva 2019]
- C128V (site-directed mutagenesis, required for structural sudy); Toxoplasma gondii [Schumacher 2002]
- K150A (site-directed mutagenesis, slightly reduced kcat, increased Km for 5-phosphoribose 1-diphosphate in presence of GTP, structural sudy); Toxoplasma gondii [Schumacher 2002]
- K59A (site-directed mutagenesis, slightly enhanced kcat, increased Km for 5-phosphoribose 1-diphosphate in presence of GTP, structural sudy); Toxoplasma gondii [Schumacher 2002]
- P131D (site-directed mutagenesis, 2-step mutagenic PCR, exchange of proline in 5-phosphoribose 1-diphosphate binding site, 50-60fold reduction of catalytic rate in both reaction directions, about 100fold increase in KM for uracil, strongly reduced Km for 5-phosphoribose 1-diphosphate); Escherichia coli [Lundegaard 1999]
- R68A (site-directed mutagenesis, slightly reduced kcat, increased Km for 5-phosphoribose 1-diphosphate in presence of GTP, structural sudy); Toxoplasma gondii [Schumacher 2002]

Subunits:
- 2 conserved sequences: Asp131-Ser139 contains the 5-phosphoribose 1-diphosphate binding motif and binds the ribose 5'-phosphate part of UMP, Tyr193-Ala201 is specific for uracil phosphoribosyltransferases and binds the uracil part of UMP; [Bacillus] caldolyticus [Kadziola 2002]
- a tetramer of 2 dimers, equilibrium between dimeric and tetrameric form; Toxoplasma gondii [Schumacher 2002]
- monomer subunit fold with UMP; [Bacillus] caldolyticus [Kadziola 2002]
- the recombinant chimeric enzyme UK/UPRT1 shows an N-terminal region containing a UK domain and the C-terminal region consisting of an UPRT domain; Arabidopsis thaliana [Islam 2007]
- three-dimensional structure; Toxoplasma gondii, [Bacillus] caldolyticus [Schumacher 2002, Kadziola 2002]
- x * 20000, SDS-PAGE; Syrian hamster adenovirus [Hasegawa 2013]
- x * 22500, DNA sequence determination; Escherichia coli [Andersen 1992]
- x * 22500, SDS-PAGE; Escherichia coli [Jensen 1996]
- x * 23000, SDS-PAGE; Escherichia coli [Yata 2012]
- x * 26000, recombinant detagged enzyme, SDS-PAGE; Eremothecium gossypii [Silva 2019]
- x * 38500, recombinant His6-tagged enzyme, SDS-PAGE; Homo sapiens [Li 2007]
- x * 47000 + x * 38000, SDS-PAGE; Candida albicans [Alloush 1994]
- x * 53000, recombinant UK/UPRT1, SDS-PAGE; Arabidopsis thaliana [Islam 2007]
- dimer; Crithidia luciliae, [Bacillus] caldolyticus [Asai 1990, Kadziola 2002]
- dimer (2 * 36000, SDS-PAGE); Giardia intestinalis [Dai 1995]
- homotetramer (4 * 21289, calculated from amino acid sequence); Mycobacterium tuberculosis [Villela 2013]
- homotetramer (4 * 22000, SDS-PAGE); Mycobacterium tuberculosis [Villela 2013]
- homotetramer (4 * 25000, SDS-PAGE); Mycobacterium tuberculosis [Ghode 2015]
- homotetramer (4 * 27000, SDS-PAGE); Leishmania donovani [Soysa 2013]
- homotetramer (structure modeling, overview); Thermus thermophilus [Del Arco 2020]
- monomer (1 * 27000, recombinant enzyme, SDS-PAGE); Toxoplasma gondii [Carter 1997]
- tetramer; Saccharolobus solfataricus [Jensen 2005, Christoffersen 2009]
- trimer (3 * 23500, SDS-PAGE); Escherichia coli [Rasmussen 1986]
- x * 28000, recombinant protein, SDS-PAGE; Toxoplasma gondii [Barchue 1999]

References:
[Flaks 1963] Flaks, J.G. Nucleotide synthesis from 5-phosphoribosylpyrophosphate (1963), Methods Enzymol., 6, 136-158.
[Asai 1990] Asai, T.; Lee, C.S.; Chandler, A.; O'Sullivan, W.J. Purification and characterization of uracil phosphoribosyltransferase from Crithidia luciliae (1990), Comp. Biochem. Physiol. B, 95, 159-163.
[Plunkett 1978] Plunkett, W.; Moner, J.G. UMP pyrophosphorylase of Tetrahymena pyriformis. Partial purification and properties (1978), Arch. Biochem. Biophys., 187, 264-271.
[Andersen 1992] Andersen, P.S.; Smith, J.M.; Mygind, B. Characterization of the upp gene encoding uracil phosphoribosyltransferase of Escherichia coli K12 (1992), Eur. J. Biochem., 204, 51-56.
[Rasmussen 1986] Rasmussen, U.B.; Mygind, B.; Nygaard, P. Purification and some properties of uracil phosphoribosyltransferase from Escherichia coli K12 (1986), Biochim. Biophys. Acta, 881, 268-275.
[McIvor 1983] McIvor, R.S.; Wohlhueter, R.M.; Plagemann, P.G.W. Uracil phosphoribosyltransferase from Acholeplasma laidlawii: partial purification and kinetic properties (1983), J. Bacteriol., 156, 192-197.
[Lindsay 1972] Lindsay, R.H.; Tillery, C.R.; Yu, M.Y.W. Conversion of the antithyroid drug 2-thiouracil to 2-thio-5-UMP by UMP pyrophosphorylase (1972), Arch. Biochem. Biophys., 148, 466-474.
[Natalini 1979] Natalini, P.; Ruggieri, S.; Santarelli, I.; Vita, A.; Magni, G. Bakers yeast UMP:pyrophosphate phosphoribosyltransferase. Purification, enzymatic and kinetic properties (1979), J. Biol. Chem., 254, 1558-1563.
[Alloush 1994] Alloush, H.M.; Kerridge, D. Characterization of a partially purified uracil phosphoribosyltransferase from the opportunistic pathogen Candida albicans (1994), Mycopathologia, 125, 129-141.
[Carter 1997] Carter, D.; Donald, R.G.K.; Roos, D.; Ullman, B. Expression, purification, and characterization of uracil phosphoribosyltransferase from Toxoplasma gondii (1997), Mol. Biochem. Parasitol., 87, 137-144.
[Dai 1995] Dai, Y.P.; Lee, C.S.; O'Sullivan, W.J. Properties of uracil phosphoribosyltransferase from Giardia intestinalis (1995), Int. J. Parasitol., 25, 207-214.
[Jensen 1996] Jensen, K.F.; Mygind, B. Different oligomeric states are involved in the allosteric behavior of uracil phosphoribosyltransferase from Escherichia coli (1996), Eur. J. Biochem., 240, 637-645.
[Jensen 1997] Jensen, H.K.; Mikkelsen, N.; Neuhard, J. Recombinant uracil phosphoribosyltransferase from the thermophile Bacillus caldolyticus: expression, purification, and partial characterization (1997), Protein Expr. Purif., 10, 356-364.
[Grabner 2003] Grabner, G.K.; Switzer, R.L. Kinetic studies of the uracil phosphoribosyltransferase reaction catalyzed by the Bacillus subtilis pyrimidine attenuation regulatory protein PyrR (2003), J. Biol. Chem., 278, 6921-6927.
[Lundegaard 1999] Lundegaard, C.; Jensen, K.F. Kinetic mechanism of uracil phosphoribosyltransferase from Escherichia coli and catalytic importance of the conserved proline in the PRPP binding site (1999), Biochemistry, 38, 3327-3334.
[Barchue 1999] Barchue, J.; Symersky, J.; Narayana, S.V.; Moore, J.K.; DeLucas, L.J.; Chattopadhyay, D. Expression, purification, crystallization and preliminary X-ray diffraction analysis of uracil phosphoribosyltransferase of Toxoplasma gondii (1999), Acta Crystallogr. Sect. D, 55, 347-349.
[Schumacher 2002] Schumacher, M.A.; Bashor, C.J.; Song, M.H.; Otsu, K.; Zhu, S.; Parry, R.J.; Ullman, B.; Brennan, R.G. The structural mechanism of GTP stabilized oligomerization and catalytic activation of the Toxoplasma gondii uracil phosphoribosyltransferase (2002), Proc. Natl. Acad. Sci. USA, 99, 78-83.
[Kadziola 2002] Kadziola, A.; Neuhard, J.; Larsen, S. Structure of product-bound Bacillus caldolyticus uracil phosphoribosyltransferase confirms ordered sequential substrate binding (2002), Acta Crystallogr. Sect. D, 58, 936-945.
[Arent 2005] Arent, S.; Harris, P.; Jensen, K.F.; Larsen, S. Allosteric regulation and communication between subunits in uracil phosphoribosyltransferase from Sulfolobus solfataricus (2005), Biochemistry, 44, 883-892.
[Jensen 2005] Jensen, K.F.; Arent, S.; Larsen, S.; Schack, L. Allosteric properties of the GTP activated and CTP inhibited uracil phosphoribosyltransferase from the thermoacidophilic archaeon Sulfolobus solfataricus (2005), FEBS J., 272, 1440-1453.
[O'Brien 2006] O'Brien, T.A.; Tuong, D.T.; Basso, L.M.; McIvor, R.S.; Orchard, P.J. Coexpression of the uracil phosphoribosyltransferase gene with a chimeric human nerve growth factor receptor/cytosine deaminase fusion gene, using a single retroviral vector, augments cytotoxicity of transduced human T cells exposed to 5-fluorocytosine (2006), Hum. Gene Ther., 17, 518-530.
[Arsene-Ploetze 2006] Arsene-Ploetze, F.; Nicoloff, H.; Kammerer, B.; Martinussen, J.; Bringel, F. Uracil salvage pathway in Lactobacillus plantarum: transcription and genetic studies (2006), J. Bacteriol., 188, 4777-4786.
[Khatri 2006] Khatri, A.; Zhang, B.; Doherty, E.; Chapman, J.; Ow, K.; Pwint, H.; Martiniello-Wilks, R.; Russell, P.J. Combination of cytosine deaminase with uracil phosphoribosyl transferase leads to local and distant bystander effects against RM1 prostate cancer in mice (2006), J. Gene Med., 8, 1086-1096.
[Li 2007] Li, J.; Huang, S.; Chen, J.; Yang, Z.; Fei, X.; Zheng, M.; Ji, C.; Xie, Y.; Mao, Y. Identification and characterization of human uracil phosphoribosyltransferase (UPRTase) (2007), J. Hum. Genet., 52, 415-422.
[Islam 2007] Islam, M.R.; Kim, H.; Kang, S.W.; Kim, J.S.; Jeong, Y.M.; Hwang, H.J.; Lee, S.Y.; Woo, J.C.; Kim, S.G. Functional characterization of a gene encoding a dual domain for uridine kinase and uracil phosphoribosyltransferase in Arabidopsis thaliana (2007), Plant Mol. Biol., 63, 465-477.
[Linde 1996] Linde, L.; Jensen, K.F. Uracil phosphoribosyltransferase from the extreme thermoacidophilic archaebacterium Sulfolobus shibatae is an allosteric enzyme, activated by GTP and inhibited by CTP. (1996), Biochim. Biophys. Acta, 1296, 16-22.
[Christoffersen 2009] Christoffersen, S.; Kadziola, A.; Johansson, E.; Rasmussen, M.; Willemoes, M.; Jensen, K.F. Structural and kinetic studies of the allosteric transition in Sulfolobus solfataricus uracil phosphoribosyltransferase: Permanent activation by engineering of the C-terminus (2009), J. Mol. Biol., 393, 464-477.
[Mainguet 2009] Mainguet, S.E.; Gakiere, B.; Majira, A.; Pelletier, S.; Bringel, F.; Guerard, F.; Caboche, M.; Berthome, R.; Renou, J.P. Uracil salvage is necessary for early Arabidopsis development (2009), Plant J., 60, 280-291.
[Yata 2012] Yata, V.; Sen, K.; Kumar, M.; Ghosh, S. Interaction studies of E. coli uracil phosphoribosyltransferase with 5-fluorouracil for potent anti cancer activity (2012), Med. Chem. Res., 21, 1149-1155.
[Ghode 2015] Ghode, P.; Jobichen, C.; Ramachandran, S.; Bifani, P.; Sivaraman, J. Structural basis of mapping the spontaneous mutations with 5-flurouracil in uracil phosphoribosyltransferase from Mycobacterium tuberculosis (2015), Biochem. Biophys. Res. Commun., 467, 577-582.
[Hasegawa 2013] Hasegawa, N.; Abei, M.; Yokoyama, K.K.; Fukuda, K.; Seo, E.; Kawashima, R.; Nakano, Y.; Yamada, T.; Nakade, K.; Hamada, H.; Obata, Y.; Hyodo, I. Cyclophosphamide enhances antitumor efficacy of oncolytic adenovirus expressing uracil phosphoribosyltransferase (UPRT) in immunocompetent Syrian hamsters (2013), Int. J. Cancer, 133, 1479-1488.
[Soysa 2013] Soysa, R.; Wilson, Z.N.; Elferich, J.; Forquer, I.; Shinde, U.; Riscoe, M.K.; Yates, P.A.; Ullman, B. Substrate inhibition of uracil phosphoribosyltransferase by uracil can account for the uracil growth sensitivity of Leishmania donovani pyrimidine auxotrophs (2013), J. Biol. Chem., 288, 29954-29964.
[Villela 2013] Villela, A.D.; Ducati, R.G.; Rosado, L.A.; Bloch, C.J.; Prates, M.V.; Goncalves, D.C.; Ramos, C.H.; Basso, L.A.; Santos, D.S. Biochemical characterization of uracil phosphoribosyltransferase from Mycobacterium tuberculosis (2013), PLoS ONE, 8, e56445.
[Leonhardt 2019] Leonhardt, N.; Divol, F.; Chiarenza, S.; Deschamps, S.; Renaud, J.; Giacalone, C.; Laurent, N.; Berthome, R.; Peret, B. Tissue-specific inactivation by cytosine deaminase/uracil phosphoribosyl transferase as a tool to study plant biology (2019), Plant J., 101, 731-741 .
[Del Arco 2020] Del Arco, J.; Galindo, J.; Clemente-Suarez, V.J.; Corrales, A.; Fernandez-Lucas, J. Sustainable synthesis of uridine-5-monophosphate analogues by immobilized uracil phosphoribosyltransferase from Thermus thermophilus (2020), Biochim. Biophys. Acta, 1868, 140251 .
[Villela 2017] Villela, A.D.; Pham, H.; Jones, V.; Grzegorzewicz, A.E.; Rodrigues-Junior, V.D.; Campos, M.M.; Basso, L.A.; Jackson, M.; Santos, D.S. Analysis of uracil phosphoribosyltransferase expression in Mycobacterium tuberculosis and evaluation of upp knockout strain in infected mice (2017), FEMS Microbiol. Lett., 364, gnx023 .
[Silva 2019] Silva, R.; Aguiar, T.Q.; Oliveira, C.; Domingues, L. Physiological characterization of a pyrimidine auxotroph exposes link between uracil phosphoribosyltransferase regulation and riboflavin production in Ashbya gossypii (2019), New Biotechnol., 50, 1-8 .